Idarubicin
Rattus norvegicus, Comparative Toxicogenomics Database, MeSH D015255

Effects on cell and tissue processes:
- Idarubicin results in decreased cell population proliferation, in Liver, Cell Line, Tumor (PMID 2758416)
